MNXR204812: reaction in the MetaNetX namespace

Reaction: NADH [side 1] + 2 H(+) [side 2] + riboflavin [side 2] = 4a,5-dihydroriboflavin [side 2] + NAD(+) [side 1]
Mass and charge balanced. Transport between compartments.

The same reaction in each source database:
- VMH FLVRxe: h [cytosol] + Nicotinamide adenine dinucleotide - reduced [cytosol] + Riboflavin [extracellular] => Nicotinamide adenine dinucleotide [cytosol] + Reduced riboflavin [extracellular]
